Candidate Homo sapiens genes, from OCR of the figure and alias matching: GRB2, TBP, POLL, POLI

Caption: Alterations in CREB signaling. Many genes in the CREB signaling pathway showed altered expression with age, including PKA, an important second messenger in neurons necessary for activation of both CREB and iGluR. See Figure for specific iGluR genes that were downregulated
Paper: Whole-transcriptome changes in gene expression accompany aging of sensory neurons in Aplysia californica. Justin B. Greer, et al. BMC Genomics. 2018;19:529. PMC6042401, F8
Pathway figure: Alterations in CREB signaling
